Characterised fungal biosynthetic genes: FR901379 (FunBGCs)

Organism: Coleophoma empetri

Genes, in cluster order
- mcfN (WOZ30799.1; 328 aa, +): 2OG-Fe(II)-dependent dioxygenase McfN

References: PMID 36879280